MNXR192726: limonene:acceptor oxidoreductase (7-hydroxylating)

Reaction: Reduced acceptor + (4R)-perillyl alcohol = (4R)-limonene + Acceptor + H2O
Not balanced or not checked.
EC numbers: 1.17.99.8 (limonene dehydrogenase)

The same reaction in each source database:
- KEGG R12592 (limonene:acceptor oxidoreductase (7-hydroxylating)): (R)-Limonene + H2O + Acceptor <=> (+)-Perillyl alcohol + Reduced acceptor
